Pathway: riboflavin biosynthesis
Organism: Escherichia coli (strain K12 / DH10B)

Class: Cofactor biosynthesis

Sub-pathway: 2-hydroxy-3-oxobutyl phosphate from D-ribulose 5-phosphate
Step 1 of 1: 3,4-dihydroxy-2-butanone 4-phosphate synthase, gene ribB (ECDH10B_3215), UniProt B1XG46, EC 4.1.99.12
  D-ribulose 5-phosphate = (2S)-2-hydroxy-3-oxobutyl phosphate + formate + H(+) [RHEA:18457]
  Cofactors: Mg(2+), Mn(2+)
  Function: Catalyzes the conversion of D-ribulose 5-phosphate to formate and 3,4-dihydroxy-2-butanone 4-phosphate.
  Evidence for the pathway: by sequence model

Sub-pathway: 5-amino-6-(D-ribitylamino)uracil from GTP
Step 1 of 4: GTP cyclohydrolase-2, gene ribA (ECDH10B_1394), UniProt B1XBM8, EC 3.5.4.25
  GTP + 4 H2O = 2,5-diamino-6-hydroxy-4-(5-phosphoribosylamino)-pyrimidine + formate + 2 phosphate + 3 H(+) [RHEA:23704]
  Cofactors: Zn(2+)
  Evidence for the pathway: by sequence model

Sub-pathway: riboflavin from 2-hydroxy-3-oxobutyl phosphate and 5-amino-6-(D-ribitylamino)uracil
Step 1 of 2: 6,7-dimethyl-8-ribityllumazine synthase, gene ribH (ECDH10B_0371), UniProt B1XF03, EC 2.5.1.78
  (2S)-2-hydroxy-3-oxobutyl phosphate + 5-amino-6-(D-ribitylamino)uracil = 6,7-dimethyl-8-(1-D-ribityl)lumazine + phosphate + 2 H2O + H(+) [RHEA:26152]
  Function: Catalyzes the formation of 6,7-dimethyl-8-ribityllumazine by condensation of 5-amino-6-(D-ribitylamino)uracil with 3,4-dihydroxy-2-butanone 4-phosphate. This is the penultimate step in the biosynthesis of riboflavin.
  Evidence for the pathway: by sequence model
